MMP3: pathway-derived functional interactions
Reactome functional interaction network. Organism: Homo sapiens.

MMP3 acts on [activation, catalysis] CDH1.
MMP3 acts on [activation] BDNF, CTNNA1, CTNNB1, CTNND1, JUP.
MMP3 acts on [catalysis, same reaction] MMP7.
MMP3 acts on [catalysis] ACAN, BCAN, COL9A1, COL9A2, COL9A3, DCN, HBEGF, HSPG2, LAMA3, LAMB3, LAMC2, MMP1, MMP13, NID1, SPP1.
MMP3 is acted on by [activation, catalysis, same reaction] PLG.
MMP3 is acted on by [catalysis] CTRB1, KLKB1, PRKCA, PRSS1.
MMP3 is acted on by [expression control] ETS1, ETS2, ETV4, FLI1, FOS, JUN, KCNH2, NFKB1, RELA.
MMP3 is functionally linked, without direction, to [same complex, shared input] A2M.